Organism: Homo sapiens
Source: CORUM
Cell line: human blood serum
Purification: affinity chromatography technology; mass spectrometry studies of complexes
Reference: PMID 34639003

Subunits (2):
- BCHE (butyrylcholinesterase): Cholinesterase
- IGHM (immunoglobulin heavy constant mu): Immunoglobulin heavy constant mu

Complex: BCHE-IGHM complex
Butyrylcholinesterase (BChE), an enzyme existing mainly as a glycosylated soluble tetramer, plays an important role in the metabolism of many drugs. BChE interacts with a number of proteins in the human serum.
Functions: cholinesterase activity
Drugs: Tacrine was withdrawn from the market in 2013 due to its hepatotoxicity (PMID: 31311169).
